Text mining of the figure suggests these Homo sapiens genes: MTOR, AN, PDGFA, PDGFB, PDGFC, PDGFD

Caption: Effects of autophagy and exosomes during HSC activation. Under normal conditions, qHSCs are characterized by basal autophagic levels and exosome release, indicative of their phenotypic characteristics as a resting, vitamin-A storing cell. Both autophagy and exosomal cargo contribute to maintenance of homeostasis by their antifibrotic effects. On the other hand, activation process is divided in two phases; initiation and perpetuation. During initiation phase, liver injury results in increased stress levels, thereby inducing autophagy by mTOR signaling pathway. However, aggregation of harmful substances derived from injured liver cells, exceeds autophagy capacity to degrade them, thus exosome secretion is synergistically upregulated as an alternative pathway to alleviate proteotoxic stress. In addition, activation of HSCs requires high energy levels, thus energy deprivation results in activation of lipophagy and lipid droplet degradation. During perpetuation phase, aHSCs have now been adapted to their new phenotype and micronenvironment, thus they no longer confront energy deprivation, resulting in decreased autophagic levels. Downregulation of autophagy has been potentially associated with induction of harmful secretion of exosomes from aHSCs, thus resulting in propagation of liver fibrosis.
Paper: Autophagy and Exosomes: Cross-Regulated Pathways Playing Major Roles in Hepatic Stellate Cells Activation and Liver Fibrosis. Eleftheria M. Mastoridou, et al. Front Physiol. 2021;12:801340. PMC8850693, F3
Pathway figure: Autophagy and Exosomes: Cross-Regulated Pathways Playing Major Roles in Hepatic Stellate Cells Activation and Liver Fibrosis
